CENPW (centromere protein W)
Homo sapiens, CollecTRI2

Regulator class: candidate transcription cofactor
Content: signed links from curated resources and from text mining of abstracts (ExTRI2); counts in brackets are statements of an increase or a decrease

Activated targets (18):
- ABCC2 (ATP binding cassette subfamily C member 2): ExTRI2; PMID 28776259
- BCRP1 (BCR pseudogene 1): ExTRI2; PMID 28776259
- CCND1 (cyclin D1): ExTRI2 (2 up, 0 down); PMID 35000669
- CDH2 (cadherin 2): ExTRI2; PMID 27974707
- EGFR (epidermal growth factor receptor): ExTRI2 (5 up, 0 down); PMID 28776259, 33116878
- FOXO1 (forkhead box O1): ExTRI2; PMID 28776259
- FOXO4 (forkhead box O4): ExTRI2; PMID 28776259
- HDAC4 (histone deacetylase 4): ExTRI2; PMID 28776259
- KDM8 (lysine demethylase 8 (putative)): ExTRI2 (2 up, 0 down); PMID 35053270
- MYC (MYC proto-oncogene, bHLH transcription factor): ExTRI2 (2 up, 0 down); PMID 35000669
- PKM (pyruvate kinase M1/2): ExTRI2 (3 up, 0 down); PMID 35000669
- SNAI1 (snail family transcriptional repressor 1): ExTRI2; PMID 27974707
- SOD2 (superoxide dismutase 2): ExTRI2; PMID 28776259
- STAT1 (signal transducer and activator of transcription 1): ExTRI2 (7 up, 0 down); PMID 23917355, 30226605
- TGFB1 (transforming growth factor beta 1): ExTRI2 (2 up, 0 down); PMID 30226605, 27974707
- TWIST1 (twist family bHLH transcription factor 1): ExTRI2; PMID 27974707
- VIM (vimentin): ExTRI2; PMID 27974707
- YAP1 (Yes1 associated transcriptional regulator): ExTRI2 (3 up, 0 down); PMID 30771899

Repressed targets (4):
- EIF2A (eukaryotic translation initiation factor 2A): ExTRI2; PMID 27384486
- CDH1 (cadherin 1): ExTRI2; PMID 27974707
- CDC25A (cell division cycle 25A): ExTRI2; PMID 29863914
- SPRY2 (sprouty RTK signaling antagonist 2): ExTRI2 (1 up, 2 down); PMID 33116878

Targets with no sign in the literature, given a positive sign by the database's default rules (1):
- CENPC (centromere protein C): ExTRI2; PMID 19070575
